Protein lipoylation via endogenous pathway in Anaeromyxobacter sp. (strain Fw109-5)

Class: Protein modification

Sub-pathway: protein N(6)-(lipoyl)lysine from octanoyl-[acyl-carrier-protein]
Step 2 of 2: Lipoyl synthase, gene lipA (Anae109_1992), UniProt A7HBU9, EC 2.8.1.8
  [[Fe-S] cluster scaffold protein carrying a second [4Fe-4S](2+) cluster] + N(6)-octanoyl-L-lysyl-[protein] + 2 oxidized [2Fe-2S]-[ferredoxin] + 2 S-adenosyl-L-methionine + 4 H(+) = [[Fe-S] cluster scaffold protein] + N(6)-[(R)-dihydrolipoyl]-L-lysyl-[protein] + 4 Fe(3+) + 2 hydrogen sulfide + 2 5'-deoxyadenosine + 2 L-methionine + 2 reduced [2Fe-2S]-[ferredoxin] [RHEA:16585]
  Cofactors: [4Fe-4S] cluster
  Location: Cytoplasm
  Function: Catalyzes the radical-mediated insertion of two sulfur atoms into the C-6 and C-8 positions of the octanoyl moiety bound to the lipoyl domains of lipoate-dependent enzymes, thereby converting the octanoylated domains into lipoylated derivatives.
  Evidence for the pathway: by sequence model
